Text mining of the figure suggests these Homo sapiens genes: OTUD5, USP7, USP26, MYSM1, USP21, USP22, USP16, USP44, BAP1, USP1, USP4, USP15, SMAD4, OTUB1, USP9X

Caption: A Schematic overview of general principles of how DUBs controls differentiation processes. Several indicated DUBs have been proposed to target ubiquitylated histones, chromatin remodeling complexes, or master transcription factors (TFs) to bring about changes in transcriptional networks required for faithful development. B Schematic overview of how TGF-β signaling contributes to cell-fate determination during development highlighting regulatory concepts of how DUBs modulate the strength and duration of signaling responses. Binding of TGF-β binding to the TGF-β receptor leads to receptor kinase activation and phosphorylation of receptor-activated SMADs (R-SMADs). Phosphorylated R-SMADs associate with SMAD4 to form active transcription factor complexes that translocate from the cytosol to the nucleus to elicit transcriptional responses required for developmental cell-fate decisions. This signaling cascade can be blocked by inhibitory SMADs (I-SMAD), which recruit the ubiquitin ligases SMURF1/2 (SMURF) to the TGF-β family receptors for ubiquitin-mediated degradation. Also other TGF-β signaling pathway components are subject to regulation by ubiquitylation, which is counteracted by DUBs as indicated.
Paper: Deubiquitylases in developmental ubiquitin signaling and congenital diseases. Mohammed A. Basar, et al. Cell Death Differ. 2021 Feb;28(2):538-556. PMC7862630, F3
Pathway figure: Deubiquitylases in developmental ubiquitin signaling and congenital diseases
